MNXR203485: reaction in the MetaNetX namespace

Reaction: N(tele)-methyl-L-histidine + beta-alanine = balenine + H2O
Mass and charge balanced.
Compounds:
- N(tele)-methyl-L-histidine (MNXM1372028; chebi:192560), C7H11N3O2, charge 0, SMILES CN1C=NC(C[C@H]([NH3+])C(=O)[O-])=C1
- beta-alanine (MNXM144; chebi:57966), C3H7NO2, charge 0, SMILES [NH3+]CCC(=O)[O-]
- balenine (MNXM43284; chebi:232060), C10H16N4O3, charge 0, SMILES CN1C=NC(C[C@H](NC(=O)CC[NH3+])C(=O)[O-])=C1
- H2O (WATER; mnx:WATER), H2O, charge 0, SMILES [H]O[H]

The same reaction in each source database:
- Rhea 82015: balenine + H2O = N(tele)-methyl-L-histidine + beta-alanine
